The LHFPL Tetraspan Protein (LTSP) Family (TC 1.A.82)
=====================================================

Transporter Classification Database family. Class 1: Channels/Pores; subclass 1.A: α-Type Channels. Superfamily: Tetraspan Junctional Complex Protein or MARVEL (4JC) Superfamily. 8 transport systems.

1.A.82.1.1  Mechanotransduction channel complex of cochlear hair cells TMHS/LHFPL5 is encoded by the Lhfpl5 gene. The complex contains several proteins: the tetraspan membrane protein of hair cell stereocilia, (TMHS protein) or Lipoma HMGIC fusion partner-like 5 protein (LHFPL5) (Fettiplace 2016), the Protocadherin-15 protein, PCDH15, and the Tmc1 and Tmc2 proteins (TC# 1.A.17) (Xiong et al. 2012). TMHS and PCDH15 interact directly with Tmc1 and Tmc2, and these interactions are required for mechanotransduction (Maeda et al. 2014; Beurg et al. 2015). A primary function of Tmc1 may be calcium transport (Beurg et al. 2015). Hair cells express two molecularly and functionally distinct mechanotransduction channels with different subcellular distributions. One is activated by sound and is responsible for sensory transduction. This sensory transduction channel is expressed in hair cell stereocilia, and its activity is affected by mutations in the genes encoding the transmembrane proteins TMHS (this family), TMIE (TC family 8.A.116), TMC1 and TMC2 (family 1.A.17.4) (Wu et al. 2016). Thus, these 4 proteins may all be parts of a single channel complex. The other channel is the Piezo2 channel (TC# 1.A.75.1.2). TMHS is 68% identical to the human LHFPL3 protein (Q86UP9), and 62% identical to the human LHFPL4 protein (Q7Z7J7). The structure of protocadherin 15 with the tetraspan, LHFP5, has been determined (Ge et al. 2018). Deafness mutation D572N of TMC1 destabilizes TMC1 expression by disrupting LHFPL5 binding (Yu et al. 2020).
  Example: The mechanotransduction channel complex of Homo sapiens: Tetraspan TMHS (Q8TAF8) Protocadherin-15 (Q96QU1) [Animals]
  Substrates: ion
  Protein: LHFPL5 (Q8TAF8) - LHFPL tetraspan subfamily member 5 protein - Homo sapiens (Human) - 4 TMS - Cell membrane / Multi-pass membrane protein

1.A.82.1.2  Lipoma HMGIC fusion partner-like 2 protein of 220 aas and 4 TMSs. The Human ortholog has UniProt acc # Q6ZUX7 with 228 aas and 85% identity with the mouse protein.
  Example: Lipoma HMGIC fusion partner-like 2 protein of Mus musculus (Q8BGA2) [Animals]
  Protein: Lhfpl2 (Q8BGA2) - LHFPL tetraspan subfamily member 2 protein - Mus musculus (Mouse) - 4 TMS - Membrane / Multi-pass membrane protein

1.A.82.1.3  Lipoma HMGIC fusion partner-like 2 protein, LHPL2
  Example: LHPL2 of Lepeophtheirus salmonis (salmon louse) [Animals]
  Protein: D3PJ72 - Lipoma HMGIC fusion partner-like 2 protein - Lepeophtheirus salmonis (salmon louse) - 4 TMS

1.A.82.1.4  Hypothetical protein of 299 aas
  Example: HP of Daphnia pulex [Animals]
  Protein: E9FU04 - Putative uncharacterized protein - Daphnia pulex (Water flea) - 4 TMS

1.A.82.1.5  Uncharacterized protein of 218 aas and 4 TMSs.
  Example: UP of Capitella teleta (Polychaete worm)
  Protein: T1INH4 - Uncharacterized protein - Strigamia maritima (European centipede) - 4 TMS

1.A.82.1.6  The Lipoma HMGIC fusion partner, LHFP of 200 aas and 4 TMSs. Acts as a translocation partner of HMGIC in a lipoma (Petit et al. 1999).
  Example: LHFP of Homo sapiens
  Substrates: molecule
  Protein: LHFPL6 (Q9Y693) - LHFPL tetraspan subfamily member 6 protein - Homo sapiens (Human) - 4 TMS - Membrane / Multi-pass membrane protein

1.A.82.1.7  Tetraspan protein LHFPL4 or GARLH4 of 247 aas and 4 TMSs. It is a synapse-specific tetraspanin essential for inhibitory synapse function because it promotes cell-type specific targeting and clustering of synaptic GABA recpetors (Davenport et al. 2017; Han et al. 2020).
  Example: LHFPL4 of Homo sapiens
  Protein: LHFPL4 (Q7Z7J7) - LHFPL tetraspan subfamily member 4 protein - Homo sapiens (Human) - 4 TMS - Membrane / Multi-pass membrane protein

1.A.82.1.8  Uncharacterized protein of 618 aas and possibly 10 - 11 TMSs in a 1 + 2 + 1 + 1 +3 + 2 or 3 TMS arrangement. The N-terminal domain shows sequence similarity to members of TC# 1.A.82 while a central part shows similarity to members of TC# 9.B.422.
  Example: UP of Brachionus calyciflorus
  Protein: CAF0733683.1 - unnamed protein product - Brachionus calyciflorus - 10 TMS